GJB6 (gap junction protein, beta 6, 30kDa)
Signalling relations curated in SPIKE. Organism: Homo sapiens.

- Upstream: GJB2 activates (+) GJB6 [Ortolano 2008, PMID 19047647]
- Downstream: GJB6 activates (+) GJB2 [Ortolano 2008, PMID 19047647]